Androgens Tend to Be Higher, but What about Altered Progesterone Metabolites in Boys and Girls with Autism?
Androgens Tend to Be Higher, but What about Altered Progesterone Metabolites in Boys and Girls with Autism?. Benedikt Gasser, et al. Life (Basel). 2022 Jul;12(7):1004. PMC9324026, F1

From acetate via citrate cyclus to cholesterol as precursor of progesterone. Interestingly, progesterone is not only metabolized in the adrenal gland and sex organs but also in the kidney and liver. Focusing on progesterone synthesis, conversion from cholesterol to pregnenolone takes place in mitochondria through a P450-enzyme complex (hydroxylase/desmolase) which is induced through ACTH, linking the metabolite synthesis pathway with the HPA axis, implying that progesterone acts as a prohormone for androgens and oestrogens [,,].
